Reaction: 3-(methylsulfanyl)propanoyl-CoA + oxidized [electron-transfer flavoprotein] = reduced [electron-transfer flavoprotein] + 3-(methylsulfanyl)acryloyl-CoA
Not balanced or not checked.
Compounds:
- 3-(methylsulfanyl)propanoyl-CoA (MNXM10065; chebi:82815), C25H38N7O17P3S2, charge -4, SMILES CSCCC(=O)SCCNC(=O)CCNC(=O)[C@H](O)C(C)(C)COP(=O)([O-])OP(=O)([O-])OC[C@H]1O[C@@H](N2C=NC3=C2N=CN=C3N)[C@H](O)[C@@H]1OP(=O)([O-])[O-]
- oxidized [electron-transfer flavoprotein] (MNXM1090203; rheaG:10685)
- reduced [electron-transfer flavoprotein] (MNXM1090204; rheaG:10686)
- 3-(methylsulfanyl)acryloyl-CoA (MNXM12264; chebi:84994), C25H36N7O17P3S2, charge -4, SMILES CS/C=C/C(=O)SCCNC(=O)CCNC(=O)[C@H](O)C(C)(C)COP(=O)([O-])OP(=O)([O-])OC[C@H]1O[C@@H](N2C=NC3=C2N=CN=C3N)[C@H](O)[C@@H]1OP(=O)([O-])[O-]

The same reaction in each source database:
- Rhea: 3-(methylsulfanyl)propanoyl-CoA + oxidized [electron-transfer flavoprotein] + H(+) = 3-(methylsulfanyl)acryloyl-CoA + reduced [electron-transfer flavoprotein]

Names: 3-(methylsulfanyl)propanoyl-CoA 2-dehydrogenase
EC numbers: 1.3.99.41 (3-(methylsulfanyl)propanoyl-CoA 2-dehydrogenase)
Source identifiers: Rhea 52612
MetaNetX MNXR169895
